Organism: Vibrio cholerae serotype O1 (strain M66-2)

Sub-pathway: L-histidine from 5-phospho-alpha-D-ribose 1-diphosphate
Step 5 of 9: Imidazole glycerol phosphate synthase subunit HisF, gene hisF (VCM66_1094), UniProt C3LLI5, EC 4.3.2.10
  5-[(5-phospho-1-deoxy-D-ribulos-1-ylimino)methylamino]-1-(5-phospho-beta-D-ribosyl)imidazole-4-carboxamide + L-glutamine = D-erythro-1-(imidazol-4-yl)glycerol 3-phosphate + 5-amino-1-(5-phospho-beta-D-ribosyl)imidazole-4-carboxamide + L-glutamate + H(+) [RHEA:24793]
  Location: Cytoplasm
  Function: IGPS catalyzes the conversion of PRFAR and glutamine to IGP, AICAR and glutamate. The HisF subunit catalyzes the cyclization activity that produces IGP and AICAR from PRFAR using the ammonia provided by the HisH subunit.
  Evidence for the pathway: by sequence model
Step 7 of 9: Histidinol-phosphate aminotransferase, gene hisC (VCM66_1090), UniProt C3LU31, EC 2.6.1.9
  L-histidinol phosphate + 2-oxoglutarate = 3-(imidazol-4-yl)-2-oxopropyl phosphate + L-glutamate [RHEA:23744]
  Cofactors: pyridoxal 5'-phosphate
  Evidence for the pathway: by sequence model

Pathway: L-histidine biosynthesis (amino-acid biosynthesis) in Vibrio cholerae serotype O1 (strain M66-2).
